Clotrimazole
Cyprinus carpio, Comparative Toxicogenomics Database, MeSH D003022

Clotrimazole results in decreased expression of mRNA:
- ABCB1, CYP2K19, CYP3A, GSTA1 (PMID 22559005)

Clotrimazole results in increased activity of protein:
- NR1I2 (PMID 28259787)
